Pathway: protein lipoylation via endogenous pathway
Organism: Kocuria rhizophila (strain ATCC 9341 / DSM 348 / NBRC 103217 / DC2201)

Class: Protein modification

Sub-pathway: protein N(6)-(lipoyl)lysine from octanoyl-[acyl-carrier-protein]
Step 1 of 2: Octanoyltransferase, gene lipB (KRH_14450), UniProt B2GJ87, EC 2.3.1.181
  octanoyl-[ACP] + L-lysyl-[protein] = N(6)-octanoyl-L-lysyl-[protein] + holo-[ACP] + H(+) [RHEA:17665]
  Location: Cytoplasm
  Function: Catalyzes the transfer of endogenously produced octanoic acid from octanoyl-acyl-carrier-protein onto the lipoyl domains of lipoate-dependent enzymes. Lipoyl-ACP can also act as a substrate although octanoyl-ACP is likely to be the physiological substrate.
  Evidence for the pathway: by sequence model
Step 2 of 2: Lipoyl synthase, gene lipA (KRH_14460), UniProt B2GJ88, EC 2.8.1.8
  [[Fe-S] cluster scaffold protein carrying a second [4Fe-4S](2+) cluster] + N(6)-octanoyl-L-lysyl-[protein] + 2 oxidized [2Fe-2S]-[ferredoxin] + 2 S-adenosyl-L-methionine + 4 H(+) = [[Fe-S] cluster scaffold protein] + N(6)-[(R)-dihydrolipoyl]-L-lysyl-[protein] + 4 Fe(3+) + 2 hydrogen sulfide + 2 5'-deoxyadenosine + 2 L-methionine + 2 reduced [2Fe-2S]-[ferredoxin] [RHEA:16585]
  Cofactors: [4Fe-4S] cluster
  Location: Cytoplasm
  Evidence for the pathway: by sequence model
